Regulon: NagC regulon
Organism: Photorhabdus luminescens subsp. laumondii TTO1
Source: RegPrecise 3
Regulator type: Transcription factor
Regulation mode: repressor (activator)
Size: 6 genes in 3 operons
Method: comparative genomics reconstruction; positions are relative to the first gene's start codon
Biological process: N-acetylglucosamine utilization
Effector: N-acetylglucosamine-6-phosphate
Regulator family: ROK
Regulator locus tag: plu1315
Regulog: NagC - Enterobacteriales

Regulated operons:
Operon nagE
  Site: ATTATTTTTCAACTAAAAATAAG at -88 (score 5.3)
  nagE (plu1318): PTS system, N-acetylglucosamine-specific IIABC component
Operon glmU-glmS
  Site: GCTTTTTTGTATTGCGAAATATG at -85 (score 4.7)
  glmU (plu0038): N-acetylglucosamine-1-phosphate uridyltransferase (EC 2.7.7.23) / Glucosamine-1-phosphate N-acetyltransferase (EC 2.3.1.157)
  glmS (plu0037): Glucosamine--fructose-6-phosphate aminotransferase [isomerizing] (EC 2.6.1.16)
Operon nagB-nagA-nagC
  Sites: TTTATTTTTCTTGCAAAAATAAG at -232 (score 5); CTTATTTTAATATAAAAAATATC at -138 (score 4.7)
  nagB (plu1317): Glucosamine-6-phosphate deaminase (EC 3.5.99.6)
  nagA (plu1316): N-acetylglucosamine-6-phosphate deacetylase (EC 3.5.1.25)
  nagC (plu1315): N-acetylglucosamine-6P-responsive transcriptional repressor NagC, ROK family
